Generalized reactions for the JAK-STAT signaling network
The JAK-STAT Signaling Network in the Human B-Cell: An Extreme Signaling Pathway Analysis. Jason A. Papin, et al. Biophys J. 2004 Jul;87(1):37-46. PMC1304358, F1

Schematic of generalized reactions for the JAK-STAT signaling network.

Automatic matches of the figure's words to Homo sapiens gene names (unchecked): STAT6, TYK2, JAK2, STAT5B, STAT4, JAK3, STAT5A, STAT1, JAK1, WDTC1, STAT2, STAT3
